MNXR172641: nitroalkane oxidase

Reaction: nitrite (MNXM107) + H(+) (MNXM1) + H2O2 (MNXM732620) + propanal (MNXM821) = 1-nitropropane (MNXM32892) + O2 (MNXM735438) + H2O (WATER)
Mass and charge balanced.
Compounds:
- nitrite (MNXM107; chebi:16301), NO2, charge -1, SMILES O=N[O-]
- H(+) (MNXM1; mnx:PROTON), H, charge 1, SMILES [H+]
- H2O2 (MNXM732620; chebi:16240), H2O2, charge 0, SMILES [H]OO[H]
- propanal (MNXM821; chebi:17153), C3H6O, charge 0, SMILES CCC=O
- 1-nitropropane (MNXM32892; chebi:76261), C3H7NO2, charge 0, SMILES CCC[N+](=O)[O-]
- O2 (MNXM735438; chebi:15379), O2, charge 0, SMILES O=O
- H2O (WATER; mnx:WATER), H2O, charge 0, SMILES [H]O[H]
EC numbers: 1.7.3.1 (nitroalkane oxidase)

The same reaction in each source database:
- SABIO-RK 14819: H2O + O2 + 1-Nitropropane = H2O2 + Propanal + Nitrite
